(+)-endo-beta-Bergamotene (cpd20984) in ModelSEED biochemistry

formula C15H24, charge 0, mass 204.0; SMILES C=C1CC[C@H]2C[C@@H]1[C@@]2(C)CCC=C(C)C; InChIKey DGZBGCMPRYFWFF-KKUMJFAQSA-N

Synonyms: (+)-cis-beta-bergamotene; (1S,5S,6S)-6-methyl-2-methylidene-6-(4-methylpent-3-en-1-yl)bicyclo[3.1.1]heptane

KEGG C19737; MetaCyc CPD-11287; ChEBI 61678

Formed in:
- (2Z,6Z)-Farnesyl diphosphate <=> PPi + (+)-endo-beta-Bergamotene (rxn16451, EC 4.2.3.53)
- Farnesyldiphosphate <=> PPi + (+)-endo-beta-Bergamotene (rxn28152, EC 4.2.3.-)